Number of annotated genes and DEGs related to terpenoid biosynthetic pathway in German chamomile (green) and Roman chamomile (yellow) Compound names are shown below each arrow
Phytochemical and comparative transcriptome analyses reveal different regulatory mechanisms in the terpenoid biosynthesis pathways between Matricaria recutita L. and Chamaemelum nobile L. Yuling Tai, et al. BMC Genomics. 2020;21:169. PMC7029581, F4

Number of annotated genes and DEGs related to terpenoid biosynthetic pathway in German chamomile (green) and Roman chamomile (yellow) Compound names are shown below each arrow. Abbreviations beside the arrows indicate the enzymes catalyzing the reaction. The numbers written in black indicate the total number of genes in this pathway; numbers in red show the number of up-regulated (green: MC_DF vs MC-RF; yellow CN_DF vs CN -RF) genes, and those in green show the number of down-regulated (green: MC_DF vs MC-RF; yellow CN_DF vs CN -RF) genes
